# VanR regulon

Organism: Variovorax paradoxus S110
Source: RegPrecise 3
Regulator type: Transcription factor
Regulation mode: repressor
Size: 2 genes in 1 operons
Method: comparative genomics reconstruction; positions are relative to the first gene's start codon

Regulated operons:
Operon vanR-Pnap_2730
  Sites: TGTGTACA at -103 (score 4.1); TGTATACA at -38 (score 4.9)
  vanR (Vapar_1746): Transcriptional regulator for vanillate metabolism, GntR family
  Pnap_2730 (Vapar_1747): ABC transporter substrate-binding protein

Biological process: Vanillate utilization
Effector: Vanillate
Regulator family: GntR/Others
Regulator locus tag: Vapar_1746
Regulog: VanR - Comamonadaceae
